TMC2
Organism: Homo sapiens
Protein name: Transmembrane channel-like protein 2

Ligands in cell-cell communication lists:
- PCDH15 (Protocadherin-15): listed by NicheNet v2